# Mitiglinide calcium hydrate and voglibose
KEGG drug D10160
Also called: Glubes (TN)

## Properties
  Component: Mitiglinide calcium hydrate, Voglibose

## Efficacy
  Antidiabetic

## Diseases
  Type 2 diabetes mellitus

## Class
  Antidiabetic agent
  DG02044  Hypoglycemic agent

## Classification
  Therapeutic category of drugs in Japan > 3  Agents affecting metabolism > 39  Other agents affecting metabolism > 396  Antidiabetic agents > 3969  Others
  Drug groups > Antidiabetic agent > DG02044  Hypoglycemic agent
  Drug classes > Antidiabetic agent > DG02044  Hypoglycemic agent

## Comment
  Therapeutic category: 3969
  Product: D10160<JP>

## Cross-references
  PubChem: 135626878
